Nogales2020 - Genome-scale metabolic network of Pseudomonas putida (iJN1462) (BioModels BIOMD0000001093): Aminoacyl-tRNA biosynthesis
Organism: Pseudomonas putida
22 reactions and 25 genes.
The model assigns no subsystems; reactions are grouped by the KEGG pathway of their KEGG reaction, so a group may be only a fragment of its pathway.

1. Arginyl-tRNA synthetase (ARGTRS), EC 6.1.1.19
   L-Arginine + ATP + TRNA(Arg) -> AMP + L-Arginyl-tRNA(Arg) + Diphosphate  (cytosol)
   Genes: argS [PP_5089]
   KEGG R03646; MetaNetX MNXR95950

2. Cysteinyl-tRNA synthetase (CYSTRS), EC 6.1.1.16, 6.1.1.15
   ATP + L-Cysteine + TRNA(Cys) -> AMP + L-Cysteinyl-tRNA(Cys) + Diphosphate  (cytosol)
   Genes: cysS [PP_2905]
   KEGG R03650; MetaNetX MNXR97018

3. Glutamyl-tRNA(Gln) amidotransferase (GLNTRAT), EC 6.3.5.7
   ATP + L-Glutamine + L-Glutamyl-tRNA(Gln) + H2O -> ADP + L-Glutaminyl-tRNA(Gln) + L-Glutamate + H+ + Phosphate  (cytosol)
   Genes: gatB [PP_0930] and gatA [PP_0931] and gatC [PP_0932]
   KEGG R03905; MetaNetX MNXR100256

4. Glutamyl-tRNA synthetase (GLUTRS), EC 6.1.1.17, 6.1.1.24
   ATP + L-Glutamate + TRNA (Glu) -> AMP + L-Glutamyl-tRNA(Glu) + Diphosphate  (cytosol)
   Genes: gltX [PP_1977]
   KEGG R05578; MetaNetX MNXR100295

5. Glutaminyl-tRNA synthetase (GLNTRS), EC 6.1.1.18
   ATP + L-Glutamine + TRNA(Gln) -> AMP + L-Glutaminyl-tRNA(Gln) + Diphosphate  (cytosol)
   Genes: glnS [PP_2904]
   KEGG R03652; MetaNetX MNXR100257

6. Glycyl-tRNA synthetase (GLYTRS), EC 6.1.1.14
   ATP + Glycine + TRNA(Gly) -> AMP + Glycyl-tRNA(Gly) + Diphosphate  (cytosol)
   Genes: glyS [PP_0060] and glyQ [PP_0061]
   KEGG R03654; MetaNetX MNXR100365

7. Histidyl-tRNA synthetase (HISTRS), EC 6.1.1.21
   ATP + L-Histidine + TRNA(His) -> AMP + L-Histidyl-tRNA(His) + Diphosphate  (cytosol)
   Genes: hisS [PP_0854]
   KEGG R03655; MetaNetX MNXR100643

8. Isoleucyl-tRNA synthetase (ILETRS), EC 6.1.1.5
   ATP + L-Isoleucine + TRNA(Ile) -> AMP + L-Isoleucyl-tRNA(Ile) + Diphosphate  (cytosol)
   Genes: ileS [PP_0603]
   KEGG R03656; MetaNetX MNXR100820

9. Leucyl-tRNA synthetase (LEUTRS), EC 6.1.1.4
   ATP + L-Leucine + TRNA(Leu) -> AMP + L-Leucyl-tRNA(Leu) + Diphosphate  (cytosol)
   Genes: leuS [PP_4794]
   KEGG R03657; MetaNetX MNXR101053

10. Lysyl-tRNA synthetase (LYSTRS), EC 6.1.1.6
   ATP + L-Lysine + TRNA(Lys) -> AMP + L-Lysine-tRNA (Lys) + Diphosphate  (cytosol)
   Genes: lysS [PP_1496]
   KEGG R03658; MetaNetX MNXR101264

11. Methionyl-tRNA synthetase (METTRS), EC 6.1.1.10
   ATP + L-Methionine + TRNA(Met) -> AMP + L-Methionyl-tRNA (Met) + Diphosphate  (cytosol)
   Genes: metG [PP_1097]
   KEGG R03659; MetaNetX MNXR101488

12. Methionyl-tRNA formyltransferase (FMETTRS), EC 2.1.2.9
   10-Formyltetrahydrofolate + L-Methionyl-tRNA (Met) -> N-Formylmethionyl-tRNA + H+ + 5,6,7,8-Tetrahydrofolate  (cytosol)
   Genes: fmt [PP_0067]
   KEGG R03940; MetaNetX MNXR99604

13. Phenylalanyl-tRNA synthetase (PHETRS), EC 6.1.1.20
   ATP + L-Phenylalanine + TRNA(Phe) -> AMP + L-Phenylalanyl-tRNA(Phe) + Diphosphate  (cytosol)
   Genes: pheS [PP_2469] and pheT [PP_2470]
   KEGG R03660; MetaNetX MNXR102634

14. Prolyl-tRNA synthetase (PROTRS), EC 6.1.1.15
   ATP + L-Proline + TRNA(Pro) -> AMP + Diphosphate + L-Prolyl-tRNA(Pro)  (cytosol)
   Genes: proS [PP_1205]
   KEGG R03661; MetaNetX MNXR103208

15. Selenocysteine synthase (SELCYSS), EC 2.9.1.1
   Selenophosphate + L-Seryl-tRNA(Sec) -> H+ + Phosphate + L-Selenocysteinyl-tRNA(Sec)  (cytosol)
   Genes: selA [PP_0493]
   KEGG R08219; MetaNetX MNXR104314

16. Seryl-tRNA synthetase (SERTRS), EC 6.1.1.11
   ATP + L-Serine + TRNA(Ser) -> AMP + Diphosphate + L-Seryl-tRNA(Ser)  (cytosol)
   Genes: serS [PP_4000]
   KEGG R03662; MetaNetX MNXR104350

17. Threonyl-tRNA synthetase (THRTRS), EC 6.1.1.3
   ATP + L-Threonine + TRNA(Thr) -> AMP + Diphosphate + L-Threonyl-tRNA(Thr)  (cytosol)
   Genes: thrS [PP_2465]
   KEGG R03663; MetaNetX MNXR104848

18. Tryptophanyl-tRNA synthetase (TRPTRS), EC 6.1.1.2
   ATP + TRNA(Trp) + L-Tryptophan -> AMP + Diphosphate + L-Tryptophanyl-tRNA(Trp)  (cytosol)
   Genes: trpS [PP_1311]
   KEGG R03664; MetaNetX MNXR104948

19. Tyrosyl-tRNA synthetase (TYRTRS), EC 6.1.1.1
   ATP + TRNA(Tyr) + L-Tyrosine -> AMP + Diphosphate + L-Tyrosyl-tRNA(Tyr)  (cytosol)
   Genes: tyrS [PP_0436]
   KEGG R02918; MetaNetX MNXR105001

20. Valyl-tRNA synthetase (VALTRS_copy1), EC 6.1.1.9
   ATP + TRNA(Val) + L-Valine -> AMP + Diphosphate + L-Valyl-tRNA(Val)  (cytosol)
   Genes: valS [PP_0977]
   KEGG R03665; MetaNetX MNXR105186

21. Valyl-tRNA synthetase (VALTRS_copy2), EC 6.1.1.9
   ATP + TRNA(Val) + L-Valine -> AMP + Diphosphate + L-Valyl-tRNA(Val)  (cytosol)
   Genes: valS [PP_0977]
   KEGG R03665; MetaNetX MNXR105186

22. Aspartyl-tRNA synthetase (ASPTRS), EC 6.1.1.12, 6.1.1.23
   L-Aspartate + ATP + TRNA(Asp) -> AMP + L-Aspartyl-tRNA(Asp) + Diphosphate  (cytosol)
   Genes: aspS [PP_1213]
   KEGG R05577; MetaNetX MNXR96101

Genes: argS, cysS, fmt, gatB, gatA, gatC, glnS, gltX, glyS, glyQ, hisS, ileS, leuS, lysS, metG, pheS, pheT, proS, selA, serS, thrS, trpS, tyrS, valS, aspS